EC 2.4.99.23: lipopolysaccharide heptosyltransferase I (BRENDA) (part 2 of 2)
kcat/KM in Escherichia coli: 2700 mM-1 s-1 for (3-deoxy-alpha-D-manno-oct-2-ulopyranosylonate)-(2->4)-(3-deoxy-alpha-D-manno-oct-2-ulopyranosylonate)-(2->6)-2-deoxy-2-amino-4-O-phospho-beta-D-glucopyranosyl-(1->6)-2-deoxy-2-amino-1-O-phosphono-alpha-D-glucopyranose (pH and temperature not specified in the publication, in absence of detergent) [Czyzyk 2011]; 3700 mM-1 s-1 for (3-deoxy-alpha-D-manno-oct-2-ulopyranosylonate)-(2->4)-(3-deoxy-alpha-D-manno-oct-2-ulopyranosylonate)-(2->6)-2-deoxy-2-[[(3R)-3-(dodecanoyloxy)tetradecanoyl]amino]-4-O-phospho-beta-D-glucopyranosyl-(1->6)-2-deoxy-2-[[(3R)-3-hydroxytetradecanoyl]amino]-1-O-phosphono-alpha-D-glucopyranose (pH and temperature not specified in the publication, with Triton X-100) [Czyzyk 2011]; 5 mM-1 s-1 for alpha-Kdo-(2->4)-alpha-Kdo-(2->6)-[O-deacylated Escherichia coli Kdo2-lipid A] (pH 7.5, 37°C, mutant enzyme R60A/R63A/R64A) [Cote 2020]; 6 mM-1 s-1 for alpha-Kdo-(2->4)-alpha-Kdo-(2->6)-[O-deacylated Escherichia coli Kdo2-lipid A] (pH 7.5, 37°C, mutant enzyme K64A/R63A/R61A/R60A) [Cote 2020]; 7 mM-1 s-1 for alpha-Kdo-(2->4)-alpha-Kdo-(2->6)-[O-deacylated Escherichia coli Kdo2-lipid A] (pH 7.5, 37°C, mutant enzyme K64A/R63A) [Cote 2020]; 10 mM-1 s-1 for alpha-Kdo-(2->4)-alpha-Kdo-(2->6)-[O-deacylated Escherichia coli Kdo2-lipid A] (pH 7.5, 37°C, mutant enzyme K64A/R63A/R61A) [Cote 2020]; 11 mM-1 s-1 for alpha-Kdo-(2->4)-alpha-Kdo-(2->6)-[O-deacylated Escherichia coli Kdo2-lipid A] (pH 7.5, 37°C, mutant enzyme K192A) [Cote 2020]; 13.1 mM-1 s-1 for alpha-Kdo-(2->4)-alpha-Kdo-(2->6)-[O-deacylated Escherichia coli Kdo2-lipid A] (pH 7.5, 37°C, mutant enzyme K98A) [Cote 2020]; 14 mM-1 s-1 for alpha-Kdo-(2->4)-alpha-Kdo-(2->6)-[O-deacylated Escherichia coli Kdo2-lipid A] (pH 7.5, 37°C, mutant enzyme R120A/K64A) [Cote 2020]; 19 mM-1 s-1 for alpha-Kdo-(2->4)-alpha-Kdo-(2->6)-[O-deacylated Escherichia coli Kdo2-lipid A] (pH 7.5, 37°C, mutant enzyme R189A) [Cote 2020]; 21 mM-1 s-1 for alpha-Kdo-(2->4)-alpha-Kdo-(2->6)-[O-deacylated Escherichia coli Kdo2-lipid A] (pH 7.5, 37°C, mutant enzyme R120A) [Cote 2020]; 30 mM-1 s-1 for alpha-Kdo-(2->4)-alpha-Kdo-(2->6)-[O-deacylated Escherichia coli Kdo2-lipid A] (pH 7.5, 37°C, mutant enzyme R120A/R63A) [Cote 2020]; 33 mM-1 s-1 for alpha-Kdo-(2->4)-alpha-Kdo-(2->6)-[O-deacylated Escherichia coli Kdo2-lipid A] (pH 7.5, 37°C, mutant enzyme R60A) [Cote 2020]; 41 mM-1 s-1 for alpha-Kdo-(2->4)-alpha-Kdo-(2->6)-[O-deacylated Escherichia coli Kdo2-lipid A] (pH 7.5, 37°C, mutant enzyme K64A) [Cote 2020]
kcat/KM in Escherichia coli: 41 mM-1 s-1 for alpha-Kdo-(2->4)-alpha-Kdo-(2->6)-[O-deacylated Escherichia coli Kdo2-lipid A] (pH 7.5, 37°C, mutant enzyme R63A) [Cote 2020]; 90 mM-1 s-1 for alpha-Kdo-(2->4)-alpha-Kdo-(2->6)-[O-deacylated Escherichia coli Kdo2-lipid A] (pH 7.5, 37°C, mutant enzyme R120A/R61A) [Cote 2020]; 124 mM-1 s-1 for alpha-Kdo-(2->4)-alpha-Kdo-(2->6)-[O-deacylated Escherichia coli Kdo2-lipid A] (pH 7.5, 37°C, wild-type enzyme) [Cote 2020]; 140 mM-1 s-1 for alpha-Kdo-(2->4)-alpha-Kdo-(2->6)-[O-deacylated Escherichia coli Kdo2-lipid A] (pH 7.5, 37°C, mutant enzyme R61A) [Cote 2020]; 200 mM-1 s-1 for alpha-Kdo-(2->4)-alpha-Kdo-(2->6)-[O-deacylated Escherichia coli Kdo2-lipid A] (pH 7.5, 37°C, mutant enzyme R120A/R60A) [Cote 2020]
Specific activity in Escherichia coli: 4.9 µmol/min/mg (pH 7.5, 30°C) [Kadrmas 1998]
Function in Escherichia coli: physiological function (the enzyme is essential for the transfer of the first heptosyl moiety in the core oligosaccharide of lipopolysaccharide) [Czyzyk 2011]; malfunction (lipopolysaccharide isolated from mutants defective in rfaC lack heptose and all other sugars distal to heptose) [Kadrmas 1998]; drug target (disruption of the enzyme (HepI) increases susceptibility of bacteria to hydrophobic antibiotics, making HepI a potential target for drug development) [Cote 2020]; evolution (redundancy of residues mediating conformational transitions in HepI illustrates the evolutionary importance of these structural rearrangements for catalysis) [Cote 2020]; malfunction (disruption of the enzyme (HepI) increases susceptibility of bacteria to hydrophobic antibiotics) [Cote 2020]; physiological function (essential enzyme for the biosynthesis of the lipopolysaccharide) [Cote 2020, Nkosana 2018]; drug target (fighting bacterial infections by inhibition of the enzyme (HepI) by aminoglycosides) [Milicaj 2022]; physiological function (critical role in the biosynthesis of lipopolysaccharides on bacterial cell surfaces) [Milicaj 2022]
Localisation in Escherichia coli: membrane [Kadrmas 1998]
Variants in Escherichia coli: K192A (decrease in kcat/Km for alpha-Kdo-(2->4)-alpha-Kdo-(2->6)-[O-deacylated Escherichia coli Kdo2-lipid A]) [Cote 2020]; K64A (decrease in kcat/Km for alpha-Kdo-(2->4)-alpha-Kdo-(2->6)-[O-deacylated Escherichia coli Kdo2-lipid A]) [Cote 2020]; K64A/R63A (decrease in kcat/Km for alpha-Kdo-(2->4)-alpha-Kdo-(2->6)-[O-deacylated Escherichia coli Kdo2-lipid A]) [Cote 2020]; K64A/R63A/R61A (decrease in kcat/Km for alpha-Kdo-(2->4)-alpha-Kdo-(2->6)-[O-deacylated Escherichia coli Kdo2-lipid A]. Complete loss in blue shift, as well as an increase in the Apo lambda(max)) [Cote 2020]; K64A/R63A/R61A/R60A (mutant enzyme with an 18-fold increase in KM, most likely because the mutations lead to structural changes in the alpha 3-N-5 loop thus impairing formation of the Michaelis complex. Complete loss in blue shift, as well as an increase in the Apo lambda(max)) [Cote 2020]; K98A (decrease in kcat/Km for alpha-Kdo-(2->4)-alpha-Kdo-(2->6)-[O-deacylated Escherschia coli Kdo2-lipid A]) [Cote 2020]; R120A (decrease in kcat/Km for alpha-Kdo-(2->4)-alpha-Kdo-(2->6)-[O-deacylated Escherichia coli Kdo2-lipid A]) [Cote 2020]; R120A/K64A (decrease in kcat/Km for alpha-Kdo-(2->4)-alpha-Kdo-(2->6)-[O-deacylated Escherichia coli Kdo2-lipid A]. Mutant enzyme displays an increase in protein unfolding) [Cote 2020]; R120A/R60A (decrease in kcat/Km for alpha-Kdo-(2->4)-alpha-Kdo-(2->6)-[O-deacylated Escherichia coli Kdo2-lipid A]. Mutant enzyme displays an increase in protein unfolding) [Cote 2020]; R120A/R61A (decrease in kcat/Km for alpha-Kdo-(2->4)-alpha-Kdo-(2->6)-[O-deacylated Escherichia coli Kdo2-lipid A]. Mutant enzyme displays an increase in protein unfolding) [Cote 2020]; R120A/R63A (decrease in kcat/Km for alpha-Kdo-(2->4)-alpha-Kdo-(2->6)-[O-deacylated Escherichia coli Kdo2-lipid A]. Mutant enzyme displays an increase in protein unfolding) [Cote 2020]; R189A (decrease in kcat/Km for alpha-Kdo-(2->4)-alpha-Kdo-(2->6)-[O-deacylated Escherichia coli Kdo2-lipid A]) [Cote 2020]; R60A (decrease in kcat/Km for alpha-Kdo-(2->4)-alpha-Kdo-(2->6)-[O-deacylated Escherichia coli Kdo2-lipid A]) [Cote 2020]; R60A/R63A/R64A (decrease in kcat/Km for alpha-Kdo-(2->4)-alpha-Kdo-(2->6)-[O-deacylated Escherichia coli Kdo2-lipid A]) [Cote 2020]; R61A (decrease in kcat/Km for alpha-Kdo-(2->4)-alpha-Kdo-(2->6)-[O-deacylated Escherichia coli Kdo2-lipid A]) [Cote 2020]; R63A (decrease in kcat/Km for alpha-Kdo-(2->4)-alpha-Kdo-(2->6)-[O-deacylated Escherichia coli Kdo2-lipid A]) [Cote 2020]
Subunits in Escherichia coli: x * 36000, gel electrophoresis [Kadrmas 1998]; x * 37000, SDS-PAGE [Milicaj 2022]
Molecular weight in Escherichia coli: 36000 Da (x * 36000, gel electrophoresis) [Kadrmas 1998]; 37000 Da (SDS-PAGE) [Milicaj 2022]
pH optimum in Escherichia coli: 7.5 (assay at) [Gronow 2000]; 7.5 [Kadrmas 1998]
pH range in Escherichia coli: 7.5-8.5 (active in the range) [Gronow 2000]; 7.2-8 (pH 7.2: about 70% of maximal activity, pH 8.0: about 55% of maximal activity) [Kadrmas 1998]
Temperature optimum in Escherichia coli: 37 °C (assay at) [Gronow 2000]; 30 °C (assay at) [Kadrmas 1998]
Thermal stability in Escherichia coli: 32 °C (Tm-value, mutant apo-enzyme R60A) [Cote 2020]; 35 °C (Tm-value, mutant apo-enzyme R120A/R60A) [Cote 2020]; 35.4 °C (Tm-value, mutant apo-enzyme R63A) [Cote 2020]; 35.7 °C (Tm-value, mutant apo-enzyme K64A) [Cote 2020]; 36.1 °C (Tm-value, mutant apo-enzyme K64A/R63A/R60A) [Cote 2020]; 36.4 °C (Tm-value, mutant apo-enzyme R120A) [Cote 2020]; 37 °C (Tm-value, mutant apo-enzyme K192A) [Cote 2020]; 38 °C (Tm-value, mutant apo-enzyme R189A) [Cote 2020]; 38 °C (Tm-value, wild-type apo-enzyme) [Cote 2020]; 38.4 °C (Tm-value, mutant apo-enzyme R61A) [Cote 2020]; 38.6 °C (Tm-value, mutant apo-enzyme K64A/R63A/R61A) [Cote 2020]; 40 °C (Tm-value, mutant apo-enzyme R120A/R63A) [Cote 2020]; 40.5 °C (Tm-value, mutant apo-enzyme R120A/R61A) [Cote 2020]; 41 °C (Tm-value, mutant apo-enzyme R120A/K64A) [Cote 2020]; 42 °C (Tm-value, mutant apo-enzyme K64A/R63A/R61A/R60A) [Cote 2020]; 43.1 °C (Tm-value, mutant apo-enzyme K64A/R63A) [Cote 2020]; 45.8 °C (Tm-value, mutant apo-enzyme K98A) [Cote 2020]
Cloning in Escherichia coli: the enzyme is cloned from the Escherichia coli K12 strain MB1760 (Escherichia coli ATCC 19215) and is expressed in Escherichia coli One Shot BL-21-AI [Milicaj 2022]
Application in Escherichia coli: medicine (the enzyme represent a promising and attractive target for the discovery of new Gram-negative antibacterial drugs based on antivirulence mechanisms) [Moreau 2008]
Names used in Escherichia coli: HepI [Czyzyk 2011, Czyzyk 2013, Cote 2020, Nkosana 2018, Milicaj 2022]; waaC [Moreau 2008, Gronow 2000, Kadrmas 1998, Gronow 2001]; heptosyltransferase I [Gronow 2000, Kadrmas 1998, Czyzyk 2013, Cote 2020, Nkosana 2018, Milicaj 2022]; rfaC [Kadrmas 1998]; heptosyltransferases I [Gronow 2001]

Protein in Escherichia coli K12: waaC (P24173) [Cote 2020, Milicaj 2022]
Substrates and products in Escherichia coli K12: ADP-L-glycero-beta-D-manno-heptose + alpha-Kdo-(2->4)-alpha-Kdo-(2->6)-[O-deacylated Escherichia coli Kdo2-lipid A] -> ADP + alpha-Hep-(1->5)-[alpha-Kdo-(2->4)]-alpha-Kdo-(2->6)-[O-deacylated Escherichia coli Kdo2-lipid A] [Cote 2020, Milicaj 2022]

Protein in Escherichia coli WBB06: studied in [Nkosana 2018]
Substrates and products in Escherichia coli WBB06: ADP-L-glycero-beta-D-manno-heptose + alpha-Kdo-(2->4)-alpha-Kdo-(2->6)-[O-deacylated Escherichia coli Kdo2-lipid A] -> ADP + alpha-Hep-(1->5)-[alpha-Kdo-(2->4)]-alpha-Kdo-(2->6)-[O-deacylated Escherichia coli Kdo2-lipid A] [Nkosana 2018]

References:
[Czyzyk 2011] Czyzyk, D.J.; Liu, C.; Taylor, E.A. Lipopolysaccharide biosynthesis without the lipids: recognition promiscuity of Escherichia coli heptosyltransferase I (2011), Biochemistry, 50, 10570-10572.
[Moreau 2008] Moreau, F.; Desroy, N.; Genevard, J.M.; Vongsouthi, V.; Gerusz, V.; Le Fralliec, G.; Oliveira, C.; Floquet, S.; Denis, A.; Escaich, S.; Wolf, K.; Busemann, M.; Aschenbrenner, A. Discovery of new Gram-negative antivirulence drugs: structure and properties of novel E. coli WaaC inhibitors (2008), Bioorg. Med. Chem. Lett., 18, 4022-4026.
[Gronow 2000] Gronow, S.; Brabetz, W.; Brade, H. Comparative functional characterization in vitro of heptosyltransferase I (WaaC) and II (WaaF) from Escherichia coli (2000), Eur. J. Biochem., 267, 6602-6611.
[Kadrmas 1998] Kadrmas, J.L.; Raetz, C.R. Enzymatic synthesis of lipopolysaccharide in Escherichia coli. Purification and properties of heptosyltransferase I (1998), J. Biol. Chem., 273, 2799-2807.
[Gronow 2001] Gronow, S.; Oertelt, C.; Ervelไ, E.; Zamyatina, A.; Kosma, P.; Skurnik, M.; Holst, O. Characterization of the physiological substrate for lipopolysaccharide heptosyltransferases I and II (2001), J. Endotoxin Res., 7, 263-270.
[Czyzyk 2013] Czyzyk, D.J.; Sawant, S.S.; Ramirez-Mondragon, C.A.; Hingorani, M.M.; Taylor, E.A. Escherichia coli heptosyltransferase I: investigation of protein dynamics of a GT-B structural enzyme (2013), Biochemistry, 52, 5158-5160.
[Cote 2020] Cote, J.; Hecht, C.; Patel, K.; Ramirez-Mondragon, C.; Sham, Y.; Taylor, E. Opposites Attract Escherichia coli heptosyltransferase i conformational changes induced by interactions between the substrate and positively charged residues (2020), Biochemistry, 59, 3135-3147 .
[Nkosana 2018] Nkosana, N.; Czyzyk, D.; Siegel, Z.; Cote, J.; Taylor, E. Synthesis, kinetics and inhibition of Escherichia coli Heptosyltransferase I by monosaccharide analogues of Lipid A (2018), Bioorg. Med. Chem. Lett., 28, 594-600 .
[Milicaj 2022] Milicaj, J.; Hassan, B.; Cote, J.; Ramirez-Mondragon, C.; Jaunbocus, N.; Rafalowski, A.; Patel, K.; Castro, C.; Muthyala, R.; Sham, Y.; Taylor, E. Discovery of first-in-class nanomolar inhibitors of heptosyltransferase I reveals a new aminoglycoside target and potential alternative mechanism of action (2022), Sci. Rep., 12, 7302 .